KAT6A (MYST histone acetyltransferase (monocytic leukemia) 3)
Signalling relations curated in SPIKE. Organism: Homo sapiens.

Member of: ING5-MYST3 (complex)
Upstream: ATM regulates (effect not stated) KAT6A by phosphorylation [Matsuoka 2007, PMID 17525332]
Downstream: KAT6A activates (+) H3 by acetylation, acting on H3C7 [Berndsen 2008, PMID 19056256]
Interacts with: ATXN1 (IP) [PMID 16713569]; ATN1 (IP) [PMID 16713569]; RERE (IP) [PMID 16713569]